AP1S2: innate immunity interactions
Curated in InnateDB. Organism: Homo sapiens.

AP2B1 interacts with AP1S2 (physical association). two hybrid, PMID 25416956